# LysR regulon

Organism: Escherichia coli K-12 MG1655
Source: RegulonDB 14.5
Regulator type: transcription factor
Targets: 2 genes (1 activated, 1 repressed, 0 both)
Site symmetry: inverted-repeat

"Lysine Regulator," LysR, is negatively autoregulated and coordinately activates transcription of the divergent gene which encodes the enzyme that catalyzes the last step in lysine biosynthesis . Activation by LysR requires the presence of diaminopimelic acid []. Stragier et al. have proposed that this compound binds directly with LysR . LysR belongs to the family LysR, which contains three domains : an amino-terminal domain that contains a potential helix-turn-helix DNA-binding motif; a central domain, with response domains much less conserved, that possibly are important for coinducer-responsive transcription; and a C-terminal domain that includes the key residues possibly involved in DNA interactions and coinducer response . In systematic studies of oligomerization, it was shown that some members of the LysR family, like LysR, interact with other members of the family to form heterodimers, but the physiological significance of this is unknown [].

Regulated transcription units and genes:
- lysA (promoter lysAp, sigma70): lysA, diaminopimelate decarboxylase
    activator; weak evidence (gene expression analysis). PMID 6411928
- lysR (promoter lysRp, sigma70): lysR, DNA-binding transcriptional dual regulator LysR
    repressor; weak evidence (gene expression analysis). PMID 6350602

Encoded by: lysR
Also called: LysR; positive regulator for lys
Active forms: LysR
